EC 1.3.8.4: isovaleryl-CoA dehydrogenase (BRENDA) (part 1 of 2)
Synonyms: acyl-CoA dehydrogenase, i3VD, iso(3)valeryl-CoA dehydrogenase, isovaleric-CoA dehydrogenase, isovaleroyl-coenzyme A dehydrogenase, isovaleryl-coenzyme A dehydrogenase, IVD, IVDH, LiuA, SBCAD, short/branched chain acyl-CoA dehydrogenase
KEGG pathways: Biosynthesis of secondary metabolites; Butanoate metabolism; Fatty acid degradation; Microbial metabolism in diverse environments; Valine, leucine and isoleucine degradation
BRENDA pathways: leucine metabolism
MetaCyc pathways: L-leucine degradation I

Matsubara, Y.; Indo, Y.; Naito, E.; Ozasa, H.; Glassberg, R.; Vockley, J.; Ikeda, Y.; Kraus, J.; Tanaka, K. Molecular cloning and nucleotide sequence of cDNAs encoding the precursors of rat long chain acyl-coenzyme A, short chain acyl-coenzyme A, and isovaleryl-coenzyme A dehydrogenases. Sequence homology of four enzymes of the acyl-CoA dehydrogenase family (1989), J. Biol. Chem., 264, 16321-16331.
Organisms: Rattus norvegicus
Natural substrates and products: isovaleryl-CoA + acceptor -> 3-methylcrotonyl-CoA + reduced acceptor; the enzyme catalyzes the third step of the leucine oxidative metabolism
Substrates and products: isovaleryl-CoA + acceptor -> 3-methylcrotonyl-CoA + reduced acceptor (acceptors: electron-transfer flavoprotein, phenazine methosulfate)
Localisation: mitochondrion
Source tissue: liver
Subunits: tetramer (4 * 43098, nucleotide sequence)
Molecular weight: 43098 Da (4 * 43098, nucleotide sequence)
Cloning: via immunopurification of enzyme mRNA from polyribosomes for preparation of an enriched cDNA library in pBR322 plasmid, and screening with synthetic oligonucleotide probes corresponding to the amino-terminal sequence of purified rat enzyme protein

Ikeda, Y.; Tanaka, K. Isovaleryl-CoA dehydrogenase from rat liver (1988), Methods Enzymol., 166, 374-389.
Organisms: Rattus norvegicus
Natural substrates and products: isovaleryl-CoA + acceptor -> 3-methylcrotonyl-CoA + reduced acceptor (electron acceptor: electron-transfer flavoprotein serves as a natural electron acceptor for the enzyme with isovaleryl-CoA as substrate)
Substrates and products: isovaleryl-CoA + acceptor -> 3-methylcrotonyl-CoA + reduced acceptor (isovaleryl-CoA is the preferred substrate); isovaleryl-CoA + acceptor -> 3-methylcrotonyl-CoA + reduced acceptor (acceptors: electron-transfer flavoprotein, phenazine methosulfate); n-valeryl-CoA + acceptor -> pent-2-enoyl-CoA + reduced acceptor
Cofactors: FAD (the enzyme contains FAD as a prosthetic group, 0.6 mol FAD per mol of subunit)
Inhibitors (-): (methylenecyclopropyl)acetyl-CoA (completely inhibits at 0.01 mM); 3-methylcrotonyl-CoA; Ag+ (completely inhibits at 0.01 mM); Cu2+ (completely inhibits at 0.01 mM); Hg2+ (completely inhibits at 0.1 mM); Methylmercury iodide (completely inhibits at a concentration of 0.1 mM); N-ethylmaleimide (completely inhibits at a concentration of 2 mM); p-hydroxymercuribenzoate (completely inhibits at a concentration of 0.01 mM)
Ki: 0.02 mM for 3-methylcrotonyl-CoA
KM: 0.0167-0.4 mM for n-valeryl-CoA; 0.033 mM for isovaleryl-CoA (with phenazine methosulfate as an artificial electron acceptor); 0.4 mM for n-valeryl-CoA
Specific activity: 0.086 µmol/min/mg (substrate: n-butyryl-CoA); 0.832 µmol/min/mg (substrate: n-valeryl-CoA); 2.68 µmol/min/mg (substrate: isovaleryl-CoA)
Localisation: mitochondrion
Source tissue: liver
Subunits: tetramer (4 * 43000, SDS-PAGE)
Molecular weight: 43000 Da (4 * 43000, SDS-PAGE); 175000 Da (gel filtration)
pH optimum: 8 (isovaleryl-CoA + phenazine methosulfate)
Purification: using sonication, ammonium sulfate treatment and column chromatography on DEAE-Sephadex A-50, hydroxylapatite, Matrex Gel Blue A and BioGel A-0.5 m

Finocchiaro, G.; Ito, M.; Tanaka, K. Purification and properties of short chain acyl-CoA, medium chain acyl-CoA, and isovaleryl-CoA dehydrogenases from human liver (1987), J. Biol. Chem., 262, 7982-7989.
Organisms: Homo sapiens
Natural substrates and products: isovaleryl-CoA + acceptor -> 3-methylcrotonyl-CoA + reduced acceptor
Substrates and products: butyryl-CoA + acceptor -> but-2-enoyl-CoA + reduced acceptor (acceptor: phenazine methosulfate); hexanoyl-CoA + acceptor -> hex-2-enoyl-CoA + reduced acceptor (acceptor: phenazine methosulfate); isovaleryl-CoA + acceptor -> 3-methylcrotonyl-CoA + reduced acceptor (acceptors: electron-transfer flavoprotein, phenazine methosulfate); isovaleryl-CoA + electron-transfer flavoprotein <=> 3-methylcrotonyl-CoA + reduced electron-transfer flavoprotein; isovaleryl-CoA + phenazine methosulfate -> 3-methylcrotonyl-CoA + reduced phenazine methosulfate
Cofactors: FAD (1 mol of FAD per subunit)
Inhibitors (-): (methylenecyclopropyl)acetyl-CoA (at 0.001 mM 21% activity remains; at 0.01 mM 3% activity remains); iodoacetamide (at 2 mM 19% activity remains); Methylmercury iodide; N-ethylmaleimide (at 2 mM 64% activity remains); p-chloromercuribenzoate (at 0.1 mM 18% activity remains); p-hydroxymercuribenzoate
KM: 0.0038 mM for electron-transfer flavoprotein; 0.014 mM for isovaleryl-CoA; 0.0167 mM for valeryl-CoA; 0.0167-0.4 mM for n-valeryl-CoA; 0.02 mM for hexanoyl-CoA; 0.025 mM for butyryl-CoA; 0.833 mM for phenazine methosulfate
Specific activity: 0.01 µmol/min/mg (propionyl-CoA as substrate and phenazine methosulfate as acceptor or hexanoyl-CoA as substrate and 0.0056 mM electron transfer flavoprotein as acceptor); 0.03 µmol/min/mg (butyryl-CoA as substrate and 0.0056 mM electron transfer flavoprotein as acceptor); 0.09 µmol/min/mg (valeryl-CoA as substrate and 0.0056 mM electron transfer flavoprotein as acceptor); 0.17 µmol/min/mg (S-2-methylbutyryl-CoA as substrate and phenazine methosulfate as acceptor); 0.51 µmol/min/mg (butyryl-CoA as substrate and phenazine methosulfate as acceptor); 0.53 µmol/min/mg (isovaleryl-CoA as substrate and 0.0056 mM electron transfer flavoprotein as acceptor); 0.64 µmol/min/mg (hexanoyl-CoA as substrate and phenazine methosulfate as acceptor); 0.72 µmol/min/mg (isovaleryl-CoA as substrate and 0.012 mM electron transfer flavoprotein as acceptor); 1.09 µmol/min/mg (valeryl-CoA as substrate and phenazine methosulfate as acceptor); 2.91 µmol/min/mg (isovaleryl-CoA as substrate and phenazine methosulfate as acceptor)
Localisation: mitochondrion
Source tissue: liver
Subunits: tetramer (4 * 42000, SDS-PAGE)
Molecular weight: 42000 Da (4 * 42000, SDS-PAGE); 172000 Da (gel filtration)
pH optimum: 8 (isovaleryl-CoA + phenazine methosulfate)
Purification: using ammonium sulfate fractionation followed by DEAE-Sephadex A-50, hydroxyapatite, Matrex Gel Blue A, agarose-hexane-CoA, and Bio-Gel A-0.5 column chromatography

Ikeda, Y.; Tanaka, K. Purification and characterization of isovaleryl coenzyme A dehydrogenase from rat liver mitochondria (1983), J. Biol. Chem., 258, 1077-1085.
Organisms: Rattus norvegicus
Natural substrates and products: isovaleryl-CoA + acceptor -> 3-methylcrotonyl-CoA + reduced acceptor (electron acceptor: electron-transfer flavoprotein serves as a natural electron acceptor for the enzyme with isovaleryl-CoA as substrate)
Substrates and products: butyryl-CoA + acceptor -> but-2-enoyl-CoA + reduced acceptor (3.3% relative activity to isovaleryl-CoA); isovaleryl-CoA + acceptor -> 3-methylcrotonyl-CoA + reduced acceptor (isovaleryl-CoA is the preferred substrate); isovaleryl-CoA + acceptor -> 3-methylcrotonyl-CoA + reduced acceptor (acceptors: electron-transfer flavoprotein, phenazine methosulfate); n-valeryl-CoA + acceptor -> pent-2-enoyl-CoA + reduced acceptor (32% relative specific activity to isovaleryl-CoA)
Cofactors: FAD (the enzyme contains FAD as a prosthetic group, 0.6 mol FAD per mol of subunit)
Inhibitors (-): (methylenecyclopropyl)acetyl-CoA (completely inhibits at 0.01 mM; strongly inhibits at 0.01 mM); 3-methylcrotonyl-CoA; Ag+ (completely inhibits at 0.01 mM); Cu2+ (completely inhibits at 0.01 mM); Hg2+ (completely inhibits at 0.1 mM); Methylmercury iodide; N-ethylmaleimide; p-hydroxymercuribenzoate
Ki: 0.02 mM for 3-methylcrotonyl-CoA
KM: 0.0167-0.4 mM for n-valeryl-CoA; 0.033 mM for isovaleryl-CoA (with phenazine methosulfate as an artificial electron acceptor); 0.4 mM for n-valeryl-CoA
Specific activity: 0.086 µmol/min/mg; 0.832 µmol/min/mg; 2.68 µmol/min/mg
Localisation: mitochondrion
Source tissue: liver
Subunits: tetramer (4 * 43000, SDS-PAGE)
Molecular weight: 43000 Da (4 * 43000, SDS-PAGE); 175000 Da (gel filtration)
pH optimum: 8 (isovaleryl-CoA + phenazine methosulfate)
Storage: -20°C, 50% glycerol, 1 month
Purification: using sonication, ammonium sulfate treatment and column chromatography on DEAE-Sephadex A-50, hydroxylapatite, Matrex Gel Blue A and BioGel A-0.5 m

Ikeda, Y.; Dabrowski, C.; Tanaka, K. Separation and properties of five distinct acyl-CoA dehydrogenases from rat liver mitochondria. Identification of a new 2-methyl branched chain acyl-CoA dehydrogenase (1983), J. Biol. Chem., 258, 1066-1076.
Organisms: Rattus norvegicus
Natural substrates and products: isovaleryl-CoA + acceptor -> 3-methylcrotonyl-CoA + reduced acceptor
Substrates and products: isovaleryl-CoA + acceptor -> 3-methylcrotonyl-CoA + reduced acceptor (isovaleryl-CoA is the preferred substrate); isovaleryl-CoA + acceptor -> 3-methylcrotonyl-CoA + reduced acceptor (acceptors: electron-transfer flavoprotein, phenazine methosulfate); isovaleryl-CoA + phenazine methosulfate -> 3-methylcrotonyl-CoA + reduced phenazine methosulfate; n-valeryl-CoA + acceptor -> pent-2-enoyl-CoA + reduced acceptor
Cofactors: FAD
KM: 0.00043 mM for FAD; 0.51 mM for phenazine methosulfate
Localisation: mitochondrion
Source tissue: liver
Purification: using sonication, ammonium sulfate treatment, column chromatography on DEAE-Sephadex A-50, hydroxylapatite and isoelectrofocusing

Rhead, W.J.; Hall, C.; Tanaka, K. Novel tritium release assays for isovaleryl-CoA and butyryl-CoA dehydrogenases (1981), J. Biol. Chem., 256, 1616-1624.
Organisms: Cavia porcellus, Rattus norvegicus
Natural substrates and products: isovaleryl-CoA + acceptor -> 3-methylcrotonyl-CoA + reduced acceptor [Cavia porcellus, Rattus norvegicus]
Substrates and products: isovaleryl-CoA + acceptor -> 3-methylcrotonyl-CoA + reduced acceptor (enzyme activity observed in the absence of electron transfer agents suggests that rapid tritium exchange occurs between the enzyme-bound substrate and the incubation medium) [Cavia porcellus]; isovaleryl-CoA + acceptor -> 3-methylcrotonyl-CoA + reduced acceptor (acceptors: electron-transfer flavoprotein, phenazine methosulfate) [Cavia porcellus, Rattus norvegicus]
KM: 0.0063 mM for isovaleryl-CoA (sonic supernatant) [Rattus norvegicus]; 0.0113 mM for isovaleryl-CoA [Cavia porcellus]; 0.0113 mM for isovaleryl-CoA (purified enzyme in the absence of electron transfer agents) [Rattus norvegicus]; 0.013 mM for isovaleryl-CoA (whole sonicate) [Rattus norvegicus]; 0.0132 mM for isovaleryl-CoA [Cavia porcellus]; 0.0132 mM for isovaleryl-CoA (purified enzyme with electron-transferring flavoprotein and dichlorophenol indophenol, reaction terminated with KMnO4/HCl) [Rattus norvegicus]; 0.0208 mM for isovaleryl-CoA [Cavia porcellus]; 0.0208 mM for isovaleryl-CoA (purified enzyme with phenazine methosulfate and dichlorophenol indophenol, reaction terminated with KMnO4/HCl) [Rattus norvegicus]
Specific activity: 0.00003 µmol/min/mg (intact mitochondria, no added acceptor) [Rattus norvegicus]; 0.00016 µmol/min/mg (sonicated mitochondria, no added acceptor) [Rattus norvegicus]; 0.00044 µmol/min/mg (sonicated mitochondria, acceptor added: electron-transferring flavoprotein) [Rattus norvegicus]; 0.00046 µmol/min/mg (sonicated mitochondria, acceptor added: phenazine methosulfate) [Rattus norvegicus]; 0.0062 µmol/min/mg (purified enzyme in the absence of electron transfer agents, reaction terminated with HCl or with KMnO4/HCl) [Cavia porcellus]; 0.0136 µmol/min/mg (purified enzyme with phenazine methosulfate and dichlorophenol indophenol, reaction terminated with HCl) [Cavia porcellus]; 0.0207 µmol/min/mg (purified enzyme with electron-transferring flavoprotein and 0.062 mM dichlorophenol indophenol, reaction terminated with HCl, concentration of isovaleryl-CoA: 0.05 mM, specific activity determined by tritium release assay) [Cavia porcellus]; 0.0337 µmol/min/mg (purified enzyme, acceptor added: electron-transferring flavoprotein) [Cavia porcellus]; 0.043 µmol/min/mg (purified enzyme, acceptor added: electron-transferring flavoprotein and 0.062 mM dichlorophenol indophenol, reaction terminated with KMnO4/HCl, concentration of isovaleryl-CoA: 0.02 mM, specific activity determined by tritium release assay) [Cavia porcellus]; 0.043 µmol/min/mg (purified enzyme, acceptor added: phenazine methosulfate) [Cavia porcellus]; 0.0472 µmol/min/mg (purified enzyme with phenazine methosulfate and dichlorophenol indophenol, reaction terminated with KMnO4/HCl) [Cavia porcellus]; 0.0572 µmol/min/mg (purified enzyme with electron-transferring flavoprotein and 0.062 mM dichlorophenol indophenol, reaction terminated with KMnO4/HCl, concentration of isovaleryl-CoA: 0.05 mM, specific activity determined by tritium release assay) [Cavia porcellus]; 0.172 µmol/min/mg (purified enzyme, acceptor added: electron-transferring flavoprotein and 0.062 mM dichlorophenol indophenol, concentration of isovaleryl-CoA: 0.02 mM, specific activity determined by dye reduction assay) [Cavia porcellus]
Localisation: mitochondrion [Rattus norvegicus]
Source tissue: liver [Cavia porcellus, Rattus norvegicus]

Noda, C.; Rhead, W.J.; Tanaka, K. Isovaleryl-CoA dehydrogenase: demonstration in rat liver mitochondria by ion exchange chromatography and isoelectric focusing (1980), Proc. Natl. Acad. Sci. USA, 77, 2646-2650.
Organisms: Rattus norvegicus
Natural substrates and products: isovaleryl-CoA + acceptor -> 3-methylcrotonyl-CoA + reduced acceptor
Substrates and products: isovaleryl-CoA + acceptor -> 3-methylcrotonyl-CoA + reduced acceptor; isovaleryl-CoA + acceptor acceptors: electron-transfer flavoprotein, phenazine methosulfate; products: 3-methylcrotonyl-CoA + reduced acceptor
Localisation: mitochondrion
Source tissue: liver
Purification: using ion exchange column chromatography and isoelectric focusing

Rhead, W.J.; Tanaka, K. Demonstration of a specific mitochondrial isovaleryl-CoA dehydrogenase deficiency in fibroblasts from patients with isovaleric acidemia (1980), Proc. Natl. Acad. Sci. USA, 77, 580-583.
Organisms: Homo sapiens
Natural substrates and products: isovaleryl-CoA + acceptor -> 3-methylcrotonyl-CoA + reduced acceptor; a specific deficiency of enzyme activity is observed in cultured skin fibroblasts from patients with isovaleric acidemia; the enzyme catalyzes the third step of the leucine oxidative metabolism
Substrates and products: isovaleryl-CoA + acceptor -> 3-methylcrotonyl-CoA + reduced acceptor (acceptors: electron-transfer flavoprotein, phenazine methosulfate)
Specific activity: 0.000039 µmol/min/mg (mitochondria from isovaleric acidemia cells, 13% relative activity to normal cells, specific activity determined by tritium release assay); 0.000163 µmol/min/mg (mitochondria from isovaleric acidemia cells, 12% relative activity to normal cells, specific activity determined by dye reduction assay); 0.00031 µmol/min/mg (mitochondria from normal cells, specific activity determined by tritium release assay); 0.00131 µmol/min/mg (mitochondria from normal cells, specific activity determined by dye reduction assay)
Localisation: mitochondrion
Source tissue: fibroblast

Osmundsen, H.; Billington, D.; Sherrat, H.S.A. Evidence for a separate isovaleryl-coenzyme A dehydrogenase in liver mitochondria (1974), Biochem. Soc. Trans., 2, 1286-1288.
Organisms: Rattus norvegicus
Natural substrates and products: isovaleryl-CoA + acceptor -> 3-methylcrotonyl-CoA + reduced acceptor
Substrates and products: isovaleryl-CoA + acceptor -> 3-methylcrotonyl-CoA + reduced acceptor (acceptors: electron-transfer flavoprotein, phenazine methosulfate)
Inhibitors (-): hypoglycin
Specific activity: 0.005 µmol/min/mg (sonicate); 0.012 µmol/min/mg (Triton X-100 extract); 0.0125 µmol/min/mg (sonicate supernatant fraction); 0.014 µmol/min/mg (soluble extract)
Localisation: mitochondrion
Source tissue: liver

Tanaka, K.; Miller, E.M.; Isselbacher, K.J. Hypoglycin A: a specific inhibitor of isovaleryl CoA dehydrogenase (1971), Proc. Natl. Acad. Sci. USA, 68, 20-24.
Organisms: Rattus norvegicus
Natural substrates and products: isovaleryl-CoA + acceptor -> 3-methylcrotonyl-CoA + reduced acceptor
Substrates and products: isovaleryl-CoA + acceptor -> 3-methylcrotonyl-CoA + reduced acceptor (acceptors: electron-transfer flavoprotein, phenazine methosulfate)
Inhibitors (-): alpha-keto-methylenecyclopropylpropionic acid; hypoglycin (inhibits, induces isovaleric acidemia when administered in experimental animals)
Localisation: mitochondrion
Source tissue: liver

Mohsen, A.W.A.; Vockley, J. Identification of the active site catalytic residue in human isovaleryl-CoA dehydrogenase (1995), Biochemistry, 34, 10146-10152.
Organisms: Homo sapiens
Natural substrates and products: isovaleryl-CoA + acceptor -> 3-methylcrotonyl-CoA + reduced acceptor; deficiency of the enzyme in humans is responsible for isovaleric acidemia; E254 of the enzyme is in close proximity to the bound FAD, E254 is the active site catalytic residue; the enzyme catalyzes the third step of the leucine oxidative metabolism
Substrates and products: butyryl-CoA + acceptor -> but-2-enoyl-CoA + reduced acceptor (21% relative specific activity to isovaleryl-CoA); hexanoyl-CoA + acceptor -> hex-2-enoyl-CoA + reduced acceptor (15% relative specific activity to isovaleryl-CoA); isovaleryl-CoA + acceptor -> 3-methylcrotonyl-CoA + reduced acceptor (the catalytic activity of the recombinant wild-type enzyme is the highest in the presence of isovaleryl-CoA); isovaleryl-CoA + acceptor -> 3-methylcrotonyl-CoA + reduced acceptor (acceptors: electron-transfer flavoprotein, phenazine methosulfate); n-valeryl-CoA + acceptor -> pent-2-enoyl-CoA + reduced acceptor (46% relative specific activity to isovaleryl-CoA); octanoyl-CoA + acceptor -> oct-2-enoyl-CoA + reduced acceptor (1% relative specific activity to isovaleryl-CoA)
Cofactors: FAD
Specific activity: 0.08 µmol/min/mg (substrate: octanoyl-CoA); 1.19 µmol/min/mg (substrate: hexanoyl-CoA); 1.71 µmol/min/mg (substrate: butyryl-CoA); 3.71 µmol/min/mg (substrate: valeryl-CoA); 8.1 µmol/min/mg (substrate: isovaleryl-CoA)
Variants: E254D (has residual activity for isovaleryl-CoA, below 0.1%); E254G (has no detectable enzymatic activity); E254G/A375E (exhibits catalytic activity toward isovaleryl-CoA); E254Q (has no detectable enzymatic activity)
Cloning: cDNA modified at its 5'-end coding region to enhance expression in Escherichia coli

Hazekawa, I.; Nishina, Y.; Sato, K.; Shichiri, M.; Shiga, K. Substrate activating mechanism of short-chain acyl-CoA, medium-chain acyl-CoA, long-chain acyl-CoA, and isovaleryl-CoA dehydrogenases from bovine liver: a resonance Raman study on the 3-ketoacyl-CoA complexes (1995), J. Biochem., 118, 900-910.
Organisms: Bos taurus
Natural substrates and products: isovaleryl-CoA + acceptor -> 3-methylcrotonyl-CoA + reduced acceptor
Substrates and products: isovaleryl-CoA + acceptor -> 3-methylcrotonyl-CoA + reduced acceptor (electron acceptor: ferricenium hexafluorophosphate)
Source tissue: liver

Tiffany, K.A.; Roberts, D.L.; Wang, M.; Paschke, R.; Mohsen, A.W.A.; Vockley, J.; Kim, J.J.P. Structure of human isovaleryl-CoA dehydrogenase at 2.6 ANG resolution: Structural basis for substrate specificity (1997), Biochemistry, 36, 8455-8464.
Organisms: Homo sapiens
Natural substrates and products: isovaleryl-CoA + acceptor -> 3-methylcrotonyl-CoA + reduced acceptor; E254 of the enzyme is in close proximity to the bound FAD, E254 is the active site catalytic residue; the location of the catalytic residue together with a glycine at position 374 is important for conferring branched-chain substrate specificity to the enzyme
Crystal structure: initial crystallization performed by vapor diffusion using the hanging drop method following the sparse matrix protocol, final crystallization condition involves vapor diffusion using both hanging and sitting drop techniques, enzyme expressed in Escherichia coli crystallizes in the orthorhombic space group P212121 with unit cell parameters a: 94 A, b: 97.7 A, and c: 181.7 A
Purification: using DEAE-Sepharose followed by hydroxyapatite column chromatography

Mohsen, A.W.A.; Anderson, B.D.; Volchenboum, S.L.; Battaile, K.P.; Tiffany, K.; Roberts, D.; Kim, J.J.P.; Vockley, J. Characterization of molecular defects in isovaleryl-CoA dehydrogenase in patients with isovaleric acidemia (1998), Biochemistry, 37, 10325-10335.
Organisms: Homo sapiens
Protein: IVD (P26440)
Natural substrates and products: isovaleryl-CoA + acceptor -> 3-methylcrotonyl-CoA + reduced acceptor; deficiency of the enzyme in humans is responsible for isovaleric acidemia; the enzyme catalyzes the third step of the leucine oxidative metabolism
Substrates and products: isovaleryl-CoA + acceptor -> 3-methylcrotonyl-CoA + reduced acceptor (electron acceptor: electron-transferring flavoprotein, dichlorophenol indophenol or dichlorophenol indophenol + FAD)
KM: 0.0028 mM for isovaleryl-CoA (purified enzyme V342A); 0.0028 mM for isovaleryl-CoA (purified V342A mutant, electron acceptor: electron-transferring flavoprotein); 0.0031 mM for isovaleryl-CoA (purified wild-type enzyme, electron acceptor: electron-transferring flavoprotein); 0.0045 mM for isovaleryl-CoA (purified R382L mutant, electron acceptor: dichlorophenol indophenol); 0.0069 mM for isovaleryl-CoA (purified R382L mutant, electron acceptor: electron-transferring flavoprotein); 0.024 mM for isovaleryl-CoA (purified V342A mutant, electron acceptor: dichlorophenol indophenol); 0.027 mM for isovaleryl-CoA (purified A282V mutant, electron acceptor: electron-transferring flavoprotein); 0.0296 mM for isovaleryl-CoA (purified wild-type enzyme, electron acceptor: dichlorophenol indophenol); 0.41 mM for isovaleryl-CoA (purified A282V mutant, electron acceptor: dichlorophenol indophenol)
kcat: 0.283 s-1 for isovaleryl-CoA (purified V342A mutant, electron acceptor: dichlorophenol indophenol); 0.733 s-1 for isovaleryl-CoA (purified R382L mutant, electron acceptor: dichlorophenol indophenol); 0.817 s-1 for isovaleryl-CoA (purified V342A mutant, electron acceptor: electron-transferring flavoprotein); 2 s-1 for isovaleryl-CoA (purified R382L mutant, electron acceptor: electron-transferring flavoprotein); 2.2 s-1 for isovaleryl-CoA (purified A282V mutant, electron acceptor: electron-transferring flavoprotein); 2.82 s-1 for isovaleryl-CoA (purified A282V mutant, electron acceptor: dichlorophenol indophenol); 8.8 s-1 for isovaleryl-CoA (purified wild-type enzyme, electron acceptor: electron-transferring flavoprotein); 10 s-1 for isovaleryl-CoA (purified wild-type enzyme, electron acceptor: dichlorophenol indophenol)
Specific activity: 0.00034 µmol/min/mg (fibroblast cell line harboring the mutation corresponding to the A282V mutant); 0.004 µmol/min/mg (cell free extract of Escherichia coli cells expressing the enzyme mutant R363C); 0.0041 µmol/min/mg (normal cell lines); 0.032 µmol/min/mg (cell free extract of Escherichia coli cells expressing the enzyme mutant R382L); 0.052 µmol/min/mg (cell free extract of Escherichia coli cells expressing the enzyme mutant V342A); 0.086 µmol/min/mg (cell free extract of Escherichia coli cells expressing the enzyme mutant A282V); 0.44 µmol/min/mg (cell free extract of Escherichia coli cells expressing the enzyme, wild type); 0.6 µmol/min/mg (of purified recombinant V342A mutant, electron acceptor: electron-transferring flavoprotein); 1.24 µmol/min/mg (of purified recombinant V342A mutant, electron acceptor: dichlorophenol indophenol + FAD); 1.27 µmol/min/mg (of purified recombinant V342A mutant, electron acceptor: dichlorophenol indophenol); 1.4 µmol/min/mg (of purified recombinant R382L mutant, electron acceptor: electron-transferring flavoprotein); 2.04 µmol/min/mg (of purified recombinant A282V mutant, electron acceptor: dichlorophenol indophenol); 2.2 µmol/min/mg (of purified recombinant A282V mutant, electron acceptor: electron-transferring flavoprotein); 2.33 µmol/min/mg (of purified recombinant A282V mutant, electron acceptor: dichlorophenol indophenol + FAD); 4.88 µmol/min/mg (of purified recombinant R382L mutant, electron acceptor: dichlorophenol indophenol); 6.34 µmol/min/mg (of purified recombinant R382L mutant, electron acceptor: dichlorophenol indophenol + FAD); 8.2 µmol/min/mg (of purified recombinant wild-type enzyme, electron acceptor: dichlorophenol indophenol); 10.3 µmol/min/mg (of purified recombinant wild-type enzyme, electron acceptor: dichlorophenol indophenol + FAD); 11.7 µmol/min/mg (of purified recombinant wild-type enzyme, electron acceptor: electron-transferring flavoprotein)
Localisation: mitochondrion
Source tissue: fibroblast
Variants: A282V (enzyme activity detected, 19% relative activity to wild-type); B40N (has no detectable enzymatic activity); C328R (has no detectable enzymatic activity); L13P (has no detectable enzymatic activity); R21P (has no detectable enzymatic activity); R363C (enzyme activity detected, 1% relative activity to wild-type); R382L (enzyme activity detected, 7% relative activity to wild-type); V342A (enzyme activity detected, 12% relative activity to wild-type)
Cloning: expression of normal and mutant enzymes in Escherichia coli
Purification: by loading the supernatant from an induced culture onto an XK16/20 Fast Q fast flow column, overnight dialysis in potassium phosphate buffer, and hydroxyapatite column chromatography

Daschner, K.; Thalheim, C.; Guha, C.; Brennicke, A.; Binder, S. In plants a putative isovaleryl-CoA-dehydrogenase is located in mitochondria (1999), Plant Mol. Biol., 39, 1275-1282.
Organisms: Arabidopsis thaliana
Natural substrates and products: isovaleryl-CoA + acceptor -> 3-methylcrotonyl-CoA + reduced acceptor; the presence of a putative enzyme supports functional leucine catabolism in plant mitochondria
Cofactors: FAD
Localisation: mitochondrion
Cloning: expression in pea seedlings

Volchenboum, S.L.; Vockley, J. Mitochondrial import and processing of wild type and type III mutant isovaleryl-CoA dehydrogenase (2000), J. Biol. Chem., 275, 7958-7963.
Organisms: Homo sapiens
Natural substrates and products: isovaleryl-CoA + acceptor -> 3-methylcrotonyl-CoA + reduced acceptor; the type III enzyme mutation responsible for isovaleric acidemia leads to a shift in reading frame and the subsequent incorporation of eight abnormally placed amino acids with premature termination of translation; a specific deficiency of enzyme activity is observed in cultured skin fibroblasts from patients with isovaleric acidemia; the enzyme catalyzes the third step of the leucine oxidative metabolism
Specific activity: 0.0041 µmol/min/mg (normal cell lines)
Localisation: mitochondrion
Source tissue: fibroblast
Molecular weight: 170000 Da (gel filtration)
Cloning: expression of wild-type and mutants in Escherichia coli

Reinard, T.; Janke, V.; Willard, J.; Buck, F.; Jacobsen, H.J.; Vockley, J. Cloning of a gene for an acyl-CoA dehydrogenase from Pisum sativum L. and purification and characterization of its product as an isovaleryl-CoA dehydrogenase (2000), J. Biol. Chem., 275, 33738-33743.
Organisms: Pisum sativum
Natural substrates and products: isovaleryl-CoA + acceptor -> 3-methylcrotonyl-CoA + reduced acceptor; Glu-244 is the catalytic base responsible for abstracting the alpha-proton of substrate
Substrates and products: isovaleryl-CoA + acceptor -> 3-methylcrotonyl-CoA + reduced acceptor (isovaleryl-CoA is the preferred substrate); n-valeryl-CoA + acceptor -> pent-2-enoyl-CoA + reduced acceptor
KM: 0.0042 mM for isovaleryl-CoA (purified enzyme); 0.006 mM for isovaleryl-CoA (partially purified enzyme); 0.0748 mM for n-valeryl-CoA (partially purified enzyme)
Specific activity: 0.03 µmol/min/mg (partially purified enzyme, substrate: n-valeryl-CoA); 0.3 µmol/min/mg (partially purified enzyme, substrate: isovaleryl-CoA)
Source tissue: seed
Cloning: at the amino acid level, pea enzyme is 60% similar to human and rat enzyme
Purification: using auxin affinity chromatography matrix

Faivre-Nitschke, S.E.; Couee, I.; Vermel, M.; Grienenberger, J.M.; Gualberto, J.M. Purification, characterization and cloning of isovaleryl-CoA dehydrogenase from higher plant mitochondria (2001), Eur. J. Biochem., 268, 1332-1339.
Organisms: Arabidopsis thaliana, Solanum tuberosum
Protein: potato [Solanum tuberosum]
Natural substrates and products: isovaleryl-CoA + acceptor -> 3-methylcrotonyl-CoA + reduced acceptor [Solanum tuberosum, Arabidopsis thaliana]
Substrates and products: 2-methylpalmitoyl-CoA + acceptor -> 2-methylhexadec-2-enoyl-CoA + reduced acceptor (minor activity) [Solanum tuberosum, Arabidopsis thaliana]; isobutyryl-CoA + acceptor -> 2-methylpropanoyl-CoA + reduced acceptor (the activity with isobutyryl-CoA implies an additional role of the enzyme in the catabolism of valine) [Solanum tuberosum, Arabidopsis thaliana]; isovaleryl-CoA + acceptor -> 3-methylcrotonyl-CoA + reduced acceptor (isovaleryl-CoA is the preferred substrate) [Solanum tuberosum, Arabidopsis thaliana]; isovaleryl-CoA + acceptor -> 3-methylcrotonyl-CoA + reduced acceptor (electron acceptor: 2,6-dichloroindophenol, intermediate electron carrier: phenazine methosulfate) [Solanum tuberosum]
KM: 0.047 mM for isovaleryl-CoA [Solanum tuberosum]; 0.79 mM for isobutyryl-CoA [Solanum tuberosum]
Specific activity: 1 µmol/min/mg (substrate: isovaleryl-CoA) [Solanum tuberosum]
Localisation: mitochondrion [Solanum tuberosum, Arabidopsis thaliana]
Source tissue: tuber [Solanum tuberosum]
Molecular weight: 75000-85000 Da (gel filtration) [Solanum tuberosum]
Cloning: clone obtained from the screening of an Arabidopsis whole plant library cDNA library [Arabidopsis thaliana]; cloning of cDNAs of two distinct potato enzyme genes, clone obtained from the screening of a potato flower cDNA library [Solanum tuberosum]
Purification: using chromatography on Resource Q anion exchange column, BioRad CHT2 hydroxyapatite column and phenyl ether hydrophobic interaction column [Solanum tuberosum]

Willard, J.M.; Reinard, T.; Mohsen, A.W.; Vockley, J. Cloning of genomic and cDNA for mouse isovaleryl-CoA dehydrogenase (IVD) and evolutionary comparison to other known IVDs (2001), Gene, 270, 253-257.
Organisms: Mus musculus
Protein: Ivd (Q9JHI5)
Natural substrates and products: isovaleryl-CoA + acceptor -> 3-methylcrotonyl-CoA + reduced acceptor
Cloning: the gene spans approximately 17 kb and contains 12 coding exons organized identically to the human gene, amino acid sequences are 95.8 and 89.6% identical to that of the rat and human sequences, respectively

Mohsen, A.W.A.; Navarette, B.; Vockley, J. Identification of Caenorhabditis elegans isovaleryl-CoA dehydrogenase and structural comparison with other scyl-CoA dehydrogenases (2001), Mol. Genet. Metab., 73, 126-137.
Organisms: Caenorhabditis elegans
Natural substrates and products: isovaleryl-CoA + acceptor -> 3-methylcrotonyl-CoA + reduced acceptor
Substrates and products: butyryl-CoA + acceptor -> but-2-enoyl-CoA + reduced acceptor (electron acceptor: electron-transferring flavoprotein); hexanoyl-CoA + acceptor -> hex-2-enoyl-CoA + reduced acceptor (electron acceptor: electron-transferring flavoprotein); isovaleryl-CoA + acceptor -> 3-methylcrotonyl-CoA + reduced acceptor (isovaleryl-CoA is the preferred substrate); isovaleryl-CoA + acceptor -> 3-methylcrotonyl-CoA + reduced acceptor (electron acceptor: electron-transferring flavoprotein); n-valeryl-CoA + acceptor -> pent-2-enoyl-CoA + reduced acceptor (electron acceptor: electron-transferring flavoprotein)
Cofactors: FAD
KM: 0.0025 mM for isovaleryl-CoA; 0.0105 mM for valeryl-CoA; 0.0338 mM for hexanoyl-CoA; 0.0362 mM for butyryl-CoA
kcat: 0.133 s-1 for butyryl-CoA (using recombinant enzyme, electron acceptor: electron-transferring flavoprotein); 0.267 s-1 for valeryl-CoA (using recombinant enzyme, electron acceptor: electron-transferring flavoprotein); 0.533 s-1 for hexanoyl-CoA (using recombinant enzyme, electron acceptor: electron-transferring flavoprotein); 2.37 s-1 for isovaleryl-CoA (using recombinant enzyme, electron acceptor: electron-transferring flavoprotein)
Subunits: tetramer (4 * 43000, SDS-PAGE)
Molecular weight: 43000 Da (4 * 43000, SDS-PAGE)
Cloning: expression in Escherichia coli
Purification: of recombinant enzyme, using sonication, ammonium sulfate fractionation, column chromatography on DEAE-Sepharose and hydroxyapatite